PROS1 (protein S (alpha))
Signalling relations curated in SPIKE. Organism: Homo sapiens.

Upstream: SP1 activates (+) PROS1 by transcription regulation [de Wolf 2006, PMID 16672217]
Upstream: HNF4A regulates (effect not stated) PROS1 by transcription regulation [Grigo 2008, PMID 18163890]
Interacts with: PROC (IP) [PMID 16189514]; F8 (IP) [PMID 16189514]